A drug

## Properties
  Formula: C11H16N2O2. xH3BO3

## Efficacy
  Miotic, Muscrinic receptor agonist

## Targets
  CHRM3
  CHRM2

## Pathways of the targets
  Neuroactive ligand-receptor interaction (hsa04080)
  Cholinergic synapse (hsa04725)
  Salivary secretion (hsa04970)

## Metabolism
  Enzyme: CYP2A6

## Interactions
  Drug interaction

## Class
  Neuropsychiatric agent
  DG01490  Muscarinic cholinergic receptor agonist
  DG01719  Parasympathomimetic agent
  Ophthalmic agent
  DG03201  Intraocular pressure lowering agent
  Metabolizing enzyme substrate
  DG01638  CYP2A6 substrate

The drug described above: Pilocarpine borate
KEGG drug D08376

## Classification
  Anatomical Therapeutic Chemical (ATC) classification > N NERVOUS SYSTEM > N07 OTHER NERVOUS SYSTEM DRUGS > N07A PARASYMPATHOMIMETICS > N07AX Other parasympathomimetics > N07AX01 Pilocarpine
  Anatomical Therapeutic Chemical (ATC) classification > S SENSORY ORGANS > S01 OPHTHALMOLOGICALS > S01E ANTIGLAUCOMA PREPARATIONS AND MIOTICS > S01EB Parasympathomimetics > S01EB01 Pilocarpine
  Drug groups > Neuropsychiatric agent > DG01490  Muscarinic cholinergic receptor agonist > DG00992  Pilocarpine
  Drug groups > Neuropsychiatric agent > DG01719  Parasympathomimetic agent > DG00992  Pilocarpine
  Drug groups > Ophthalmic agent > DG03201  Intraocular pressure lowering agent > DG00992  Pilocarpine
  Drug groups > Metabolizing enzyme substrate > DG01638  CYP2A6 substrate > DG00992  Pilocarpine
  Target-based classification of drugs > G Protein-coupled receptors > Rhodopsin family > Acetylcholine (muscarinic) > CHRM2
  Target-based classification of drugs > G Protein-coupled receptors > Rhodopsin family > Acetylcholine (muscarinic) > CHRM3
  Drug metabolizing enzymes and transporters [br08309.html] > Drug metabolizing enzymes

## Comment
  ATC code: N07AX01 S01EB01
  Chemical structure group: DG00992
  Product (DG00992): D02200<JP/US>

## Cross-references
  CAS: 16509-56-1
  PubChem: 96025062
  LigandBox: D08376
